Eldecalcitol (JAN/INN)
KEGG drug D07578
Also called: Edirol (TN)

Properties
  Formula: C30H50O5
  Exact mass: 490.3658
  Mol weight: 490.71

Efficacy
  Antipsoriatic, Osteoporosis agent, Vitamin D receptor agonist

Targets
  NR1I1 (VDR)

Pathways of the targets
  Endocrine and other factor-regulated calcium reabsorption (hsa04961)
  Mineral absorption (hsa04978)

Interactions
  Drug interaction

Class
  Gastrointestinal agent
  DG01607  Vitamin D derivatives
  DG01606  Activated vitamin D3
  Musculo-skeletal system agent
  DG03232  Osteoporosis agent

Classification
  Therapeutic category of drugs in Japan > 3  Agents affecting metabolism > 31  Vitamins > 311  Vitamins A and D preparations > 3112  Synthetic vitamin D preparations
  Drug groups > Gastrointestinal agent > DG01607  Vitamin D derivatives > DG01606  Activated vitamin D3
  Drug groups > Musculo-skeletal system agent > DG03232  Osteoporosis agent
  Drug classes > Musculo-skeletal system agent > DG03232  Osteoporosis agent
  Target-based classification of drugs > Nuclear receptors > Thyroid hormone like receptors > Vitamin D3 like receptor > NR1I1 (VDR)
  New drug approvals in Japan [br08318.html] > Drugs with new active ingredients
  New drug approvals in the USA, Europe and Japan [br08328.html] > Approval dates by FDA, EMA and PMDA

Comment
  Vitamin D3 analog
  Therapeutic category: 3112
  Product: D07578<JP>

Cross-references
  CAS: 104121-92-8
  PubChem: 96024444
  PDB-CCD: ED9[PDBj]
  LigandBox: D07578
